SynGO synapse annotation of Htr7
Organism: Rattus norvegicus
Type: Gene Ontology causal activity model
Rationale: Under the electron microscope, the immunolabelling of 5-HT7 was localized to cell bodies and dendrites (Fig. 6). - Labeled cell bodies were found in the upper part of lamina III, but also in lamina II and to a lesser extent in lamina I. Staining was localized on different cytoplasmic organelles, such as rough endoplasmic reticulum and vesicles. In addition, the soma contained a number of immunoreactive large granular vesicles (Fig. 6A). - In dendrites, the immunolabelling often covered a group of several centrally located neurotubules (Fig. 6B). When the dendrite was postsynaptic to axon terminals, the staining was often observed at the synaptic differentiation (Fig. 6C). Labeled dendrites have been found postsynaptic to small, unlabeled axon terminals having morphological features of 5-HT terminals. In dendrites plasma membrane labelling is always associated with postsynaptic densities.. Experimental description: Experiments were performed on adult Wistar rats in accordance with the European Community Council Directive....

Annotated activities:
1. activity of Htr7 [PMID 16082681]
   occurs in: postsynaptic membrane (part of spinal cord) [PMID 16082681]

Gene products: Htr7